EC 3.1.1.7: acetylcholinesterase (BRENDA) (part 15 of 17)

Bhakta, H.K.; Park, C.H.; Yokozawa, T.; Min, B.S.; Jung, H.A.; Choi, J.S. Kinetics and molecular docking studies of loganin, morroniside and 7-O-galloyl-D-sedoheptulose derived from Corni fructus as cholinesterase and beta-secretase 1 inhibitors (2016), Arch. Pharm. Res., 39, 794-805 .
Organisms: Tetronarce californica
Protein: ache (P04058) (i.e. Torpedo californica)
Natural substrates and products: acetylcholine + H2O -> choline + acetate
Inhibitors (-): 7-O-galloyl-D-sedoheptulose (a mixed-type inhibitor, enzyme interacting residues, overview); Berberine; loganin (a mixed-type inhibitor, enzyme interacting residues, overview); kinetics and molecular docking studies of loganin, morroniside and 7-O-galloyl-D-sedoheptulose derived from Cornus officinalis fruits (Corni fructus) as cholinesterase and beta-secretase 1 inhibitors, overview; morroniside (a noncompetitive inhibitor, enzyme interacting residues, overview)
Ki: 0.01004 mM for loganin (pH and temperature not specified in the publication); 0.01332 mM for morroniside (pH and temperature not specified in the publication); 0.0183 mM for 7-O-galloyl-D-sedoheptulose (pH and temperature not specified in the publication)
IC50: 0.00033 mM for loganin (pH and temperature not specified in the publication); 0.00045 mM for Berberine (pH and temperature not specified in the publication); 0.00395 mM for morroniside (pH and temperature not specified in the publication); 0.0105 mM for 7-O-galloyl-D-sedoheptulose (pH and temperature not specified in the publication)
Names used: BChE; butyrylcholinesterase

Hagstrom, D.; Hirokawa, H.; Zhang, L.; Radic, Z.; Taylor, P.; Collins, E.S. Planarian cholinesterase in vitro characterization of an evolutionarily ancient enzyme to study organophosphorus pesticide toxicity and reactivation (2017), Arch. Toxicol., 91, 2837-2847 .
Organisms: Dugesia japonica
Natural substrates and products: acetylcholine + H2O -> choline + acetate
Inhibitors (-): BW284c51 (reversible inhibitor); Carbaryl (low inhibition, irreversible inhibitor); chlorpyrifos oxon (irreversible inhibitor); diazinon oxon (high inhibition, irreversible inhibitor); dichlorvos (irreversible inhibitor); donepezil (reversible inhibitor); edrophonium (reversible inhibitor); ethopropazine (reversible inhibitor); malaoxon (low inhibition, irreversible inhibitor); the quaternary pyridinium aldoximes, pralidoxime (2-PAM) and a lead zwitterionic oxime (RS194B), are both able to reactivate DjChE ATCh hydrolyzing activity at concentrations of 4 mM. Also NaF can reactivate DjChE activity, and the rate of reactivation shows a linear dependence on fluoride concentration. Reactivation of DjChE is significantly more rapid with 10 mM NaF than with 4 mM 2-PAM; neostigmine (high inhibition, irreversible inhibitor); paraoxon (irreversible inhibitor); physostigmine (irreversible inhibitor); propidium (reversible inhibitor); pyridostigmine (irreversible inhibitor); tacrine (reversible inhibitor)
Ki: inhibition kinetics
IC50: 0.02 mM for BW284c51 (pH 7.4, 22°C, crude enzyme, with 0.1 mM substrate acetylcholine); 0.03 mM for propidium (pH 7.4, 22°C, crude enzyme, with 0.1 mM substrate acetylcholine); 0.031 mM for edrophonium (pH 7.4, 22°C, crude enzyme, with 0.1 mM substrate acetylcholine); 0.032 mM for BW284c51 (pH 7.4, 22°C, crude enzyme, with 1 mM substrate acetylcholine); 0.062 mM for tacrine (pH 7.4, 22°C, crude enzyme, with 0.1 mM substrate acetylcholine); 0.069 mM for donepezil (pH 7.4, 22°C, crude enzyme, with 1 mM substrate acetylcholine); 0.089 mM for donepezil (pH 7.4, 22°C, crude enzyme, with 0.1 mM substrate acetylcholine); 0.093 mM for ethopropazine (pH 7.4, 22°C, crude enzyme, with 0.1 mM substrate acetylcholine); 0.13 mM for ethopropazine (pH 7.4, 22°C, crude enzyme, with 1 mM substrate acetylcholine); 0.14 mM for tacrine (pH 7.4, 22°C, crude enzyme, with 1 mM substrate acetylcholine); 0.16 mM for edrophonium (pH 7.4, 22°C, crude enzyme, with 1 mM substrate acetylcholine); 0.3 mM for propidium (pH 7.4, 22°C, crude enzyme, with 1 mM substrate acetylcholine)
Function: evolution (as one of the most ancient true cholinesterases, DjChE provides insight into the evolution of a hybrid enzyme before the separation into distinct AChE and BChE enzymes found in higher vertebrates); physiological function (the majority of Dugesia japonica cholinesterase (DjChE) activity departs from conventional AChE and BChE classifications)
pH optimum: 7.4 (assay at)
Temperature optimum: 22 °C (assay at room temperature)
Names used: ATCh; cholinesterase; DjChE; cf. EC 3.1.1.8

Hagstrom, D.; Zhang, S.; Ho, A.; Tsai, E.S.; Radic, Z.; Jahromi, A.; Kaj, K.J.; He, Y.; Taylor, P.; Collins, E.S. Planarian cholinesterase molecular and functional characterization of an evolutionarily ancient enzyme to study organophosphorus pesticide toxicity (2018), Arch. Toxicol., 92, 1161-1176 .
Organisms: Dugesia japonica
Natural substrates and products: acetylcholine + H2O -> choline + acetate
Substrates and products: the Dugesia japonica enzyme DjChE has intermediate features of acetylcholinesterase (AChE) and butyrylcholinesterase (BChE, EC 3.1.1.8). Two candidate genes, Djche1 and Djche2, are responsible for DjChE activity
Inhibitors (-): diazinon; inhibition of DjChE activity by exposing animals to either an organophosphorus pesticides (e.g. diazinon) or carbamates (e.g. physostigmine). At high doses, organophosphorus pesticides are lethal to both insects and humans due to inhibition of AChE and subsequent cholinergic toxicity; physostigmine
Function: malfunction (DjChE inhibition affects planarian behavior, inhibitors delay the reaction of planarians to heat stress. Simultaneous knockdown of both Djche genes by RNAi similarly results in a delayed heat stress response. Chemical inhibition of DjChE activity increases the worms' ability to adhere to a substrate. But increased substrate adhesion is not observed in Djche1/Djche2 (RNAi) animals or in inhibitor-treated day 11 regenerates, suggesting this phenotype may be modulated by other mechanisms besides ChE inhibition); Djche1 and Djche2 enzyme structure homology modelling using Torpedo californica AChE as the template (PDB IDs 2cek and 2w6c, respectively)
Source tissue: expression patterns of Djche1 and Djche2
Variants: Djche1 and Djche2 knockdown by dsRNA and RNAi
Cloning: Djche1 and Djche2, sequence comparisons
Names used: Djche1; Djche2; cf. EC 3.1.1.8; planarian cholinesterase

Chowdhary, S.; Bhattacharyya, R.; Banerjee, D. 1-Naphthyl acetate a chromogenic substrate for the detection of erythrocyte acetylcholinesterase activity (2018), Biochimie, 154, 194-209 .
Organisms: Homo sapiens
Natural substrates and products: acetylcholine + H2O -> choline + acetate
Substrates and products: 1-naphthyl acetate + H2O -> 1-naphthol + acetate (a chromogenic substrate for detection of erythrocyte acetylcholinesterase activity); acetylthiocholine + H2O -> thiocholine + acetate; nonspecific inhibitor neostigmine is used to inhibit hemolysate AChE activity in order to understand the specificity of AChE for 1-naphthyl acetate or acetylthiocholine, substrate docking with AChE, BChE (EC 3.1.1.8), albumin and esterase D, acetylcholine docks with AChE, BChE, albumin and esterase D, overview
Inhibitors (-): BW284c51 (specific inhibitor of AChE); dichlorvos; malaoxon; neostigmine (as bromide or metasulfate, a non-specific cholinesterase inhibitor, used to inhibit hemolysate AChE activity in order to understand the specificity of 1-naphthyl acetate or acetylthiocholine for AChE)
KM: kinetics
Source tissue: erythrocyte; hemolysate
pH optimum: 7.5 (assay at)
Temperature optimum: 22 °C (assay at room temperature)
Names used: AChE

Sultana, N.; Sarfraz, M.; Tanoli, S.T.; Akram, M.S.; Sadiq, A.; Rashid, U.; Tariq, M.I. Synthesis, crystal structure determination, biological screening and docking studies of N1-substituted derivatives of 2,3-dihydroquinazolin-4(1H)-one as inhibitors of cholinesterases (2017), Bioorg. Chem., 72, 256-267 .
Organisms: Electrophorus electricus
Protein: ache (O42275)
Substrates and products: acetylthiocholine + H2O -> thiocholine + acetate
Inhibitors (-): 1,2,2-triethyl-2,3-dihydro-1H-quinazolin-4-one; 1,2,3,4-tetrahydroacridin-9-amine; 1,2-diethyl-2-methyl-2,3-dihydro-1H-quinazolin-4-one; 1-(2-chloro-benzyl)-2,2-diethyl-2,3-dihydro-1H-quinazolin-4-one; 1-(2-chloro-benzyl)-2,2-diisobutyl-2,3-dihydro-1H-quinazolin-4-one; 1-(2-chloro-benzyl)-2,2-dimethyl-2,3-dihydro-1Hquinazolin-4-one; 1-(2-chloro-benzyl)-2-(4-chloro-phenyl)-2-methyl-2,3-dihydro-1H-quinazolin-4-one; 1-(2-chloro-benzyl)-2-ethyl-2-methyl-2,3-dihydro-1H-quinazolin-4-one; 1-(2-chloro-benzyl)-2-isobutyl-2-methyl-2,3-dihydro-1H-quinazolin-4-one; 1-(2-chloro-benzyl)-2-methyl-2-phenyl-2,3-dihydro-1H-quinazolin-4-one; 1-(2-chloro-benzyl)-2-methyl-2-propyl-2,3-dihydro-1H-quinazolin-4-one; 1-(4-chloro-benzyl)-2,2-diethyl-2,3-dihydro-1H-quinazolin-4-one; 1-(4-chloro-benzyl)-2,2-diisobutyl-2,3-dihydro-1H-quinazolin-4-one; 1-(4-chloro-benzyl)-2-(4-chloro-phenyl)-2-methyl-2,3-dihydro-1H-quinazolin-4-one; 1-(4-chloro-benzyl)-2-ethyl-2-methyl-2,3-dihydro-1H-quinazolin-4-one; 1-(4-chloro-benzyl)-2-isobutyl-2-methyl-2,3-dihydro-1H-quinazolin-4-one; 1-(4-chloro-benzyl)-2-methyl-2-phenyl-2,3-dihydro-1H-quinazolin-4-one; 1-(4-chloro-benzyl)-2-methyl-2-propyl-2,3-dihydro-1H-quinazolin-4-one; 1--(4-chloro-benzyl)-2,2-dimethyl-2,3-dihydro-1H-quinazolin-4-one; 1-benzyl-2,2-diethyl-2,3-dihydro-1H-quinazolin-4-one; 1-benzyl-2,2-diisobutyl-2,3-dihydro-1Hquinazolin-4-one; 1-benzyl-2,2-dimethyl-2,3-dihydro-1H-quinazolin-4-one; 1-benzyl-2-(4-chloro-phenyl)-2-methyl-2,3-dihydro-1H-quinazolin-4-one; 1-benzyl-2-ethyl-2-methyl-2,3-dihydro-1H-quinazolin-4-one; 1-benzyl-2-isobutyl-2-methyl-2,3-dihydro-1H-quinazolin-4-one; 1-benzyl-2-methyl-2-phenyl-2,3-dihydro-1H-quinazolin-4-one; 1-benzyl-2-methyl-2-propyl-2,3-dihydro-1H-quinazolin-4-one; 1-ethyl-2,2-diisobutyl-2,3-dihydro-1H-quinazolin-4-one; 1-ethyl-2,2-dimethyl-2,3-dihydro-1H-quinazolin-4-one; 1-ethyl-2-isobutyl-2-methyl-2,3-dihydro-1H-quinazolin-4-one; 1-ethyl-2-methyl-2-phenyl-2,3-dihydro-1H-quinazolin-4-one; 1-ethyl-2-methyl-2-propyl -2,3-dihydro-1H-quinazolin-4-one; 2,3-dihydroquinazolin-4(1H)-one; 2-(4-chloro-phenyl)-1-ethyl-2-methyl-2,3-dihydro-1H-quinazolin-4-one; 2-[(1-benzylpiperidin-4-yl)methyl]-5,6-dimethoxy-2,3-dihydro-1H-inden-1-one; 2-[(5-acetyl-6-methyl-4-phenyl-1,4-dihydropyrimidin-2-yl)sulfanyl]-N-phenylacetamide; 2-[[5-acetyl-6-methyl-4-(4-phenoxyphenyl)-1,4-dihydropyrimidin-2-yl]sulfanyl]-N-phenylacetamide; 3-[(1S)-1-(dimethylamino)ethyl]phenyl ethyl(methyl)carbamate; 6,8-dibromo-2-(4-chlorophenyl)-2-methyl-2,3-dihydroquinazolin-4(1H)-one; bistacrine; donepezil; galantamine; synthesis, crystal structure determination, biological screening, and docking studies of N1-substituted derivatives of 2,3-dihydroquinazolin-4(1H)-one as inhibitors of cholinesterases, structure-activity relationships, overview; N-[4-[4-(1,3-benzothiazol-2-yl)phenoxy]butyl]-6-chloro-1,2,3,4-tetrahydroacridin-9-amine; tacrine-caffeic acid hybrid
IC50: 0.0008 mM for 1-benzyl-2,2-diisobutyl-2,3-dihydro-1Hquinazolin-4-one (pH and temperature not specified in the publication); 0.001 mM for 1-(2-chloro-benzyl)-2-methyl-2-propyl-2,3-dihydro-1H-quinazolin-4-one (pH and temperature not specified in the publication); 0.0012 mM for 1-(4-chloro-benzyl)-2-(4-chloro-phenyl)-2-methyl-2,3-dihydro-1H-quinazolin-4-one (pH and temperature not specified in the publication); 0.0017 mM for 1-benzyl-2-isobutyl-2-methyl-2,3-dihydro-1H-quinazolin-4-one (pH and temperature not specified in the publication); 0.0018 mM for 1-benzyl-2,2-diethyl-2,3-dihydro-1H-quinazolin-4-one (pH and temperature not specified in the publication); 0.0024 mM for 1-(4-chloro-benzyl)-2-methyl-2-propyl-2,3-dihydro-1H-quinazolin-4-one (pH and temperature not specified in the publication); 0.0024 mM for 1--(4-chloro-benzyl)-2,2-dimethyl-2,3-dihydro-1H-quinazolin-4-one (pH and temperature not specified in the publication); 0.0038 mM for 1-(2-chloro-benzyl)-2,2-diethyl-2,3-dihydro-1H-quinazolin-4-one (pH and temperature not specified in the publication); 0.0041 mM for 1-(4-chloro-benzyl)-2,2-diethyl-2,3-dihydro-1H-quinazolin-4-one (pH and temperature not specified in the publication); 0.0053 mM for 1-benzyl-2-methyl-2-propyl-2,3-dihydro-1H-quinazolin-4-one (pH and temperature not specified in the publication); 0.0064 mM for 1-benzyl-2,2-dimethyl-2,3-dihydro-1H-quinazolin-4-one (pH and temperature not specified in the publication); 0.0073 mM for 1-(4-chloro-benzyl)-2-ethyl-2-methyl-2,3-dihydro-1H-quinazolin-4-one (pH and temperature not specified in the publication); 0.0092 mM for 1-(4-chloro-benzyl)-2-isobutyl-2-methyl-2,3-dihydro-1H-quinazolin-4-one (pH and temperature not specified in the publication); 0.0094 mM for 1-benzyl-2-(4-chloro-phenyl)-2-methyl-2,3-dihydro-1H-quinazolin-4-one (pH and temperature not specified in the publication); 0.0118 mM for 1-benzyl-2-ethyl-2-methyl-2,3-dihydro-1H-quinazolin-4-one (pH and temperature not specified in the publication); 0.013 mM for 1-(2-chloro-benzyl)-2-ethyl-2-methyl-2,3-dihydro-1H-quinazolin-4-one (pH and temperature not specified in the publication); 0.0132 mM for 1-(2-chloro-benzyl)-2,2-diisobutyl-2,3-dihydro-1H-quinazolin-4-one (pH and temperature not specified in the publication); 0.0132 mM for 1-(2-chloro-benzyl)-2,2-dimethyl-2,3-dihydro-1Hquinazolin-4-one (pH and temperature not specified in the publication); 0.0161 mM for 1-ethyl-2,2-diisobutyl-2,3-dihydro-1H-quinazolin-4-one (pH and temperature not specified in the publication); 0.0167 mM for 1-benzyl-2-methyl-2-phenyl-2,3-dihydro-1H-quinazolin-4-one (pH and temperature not specified in the publication); 0.0186 mM for 1-ethyl-2-methyl-2-phenyl-2,3-dihydro-1H-quinazolin-4-one (pH and temperature not specified in the publication); 0.0193 mM for 1-(2-chloro-benzyl)-2-(4-chloro-phenyl)-2-methyl-2,3-dihydro-1H-quinazolin-4-one (pH and temperature not specified in the publication); 0.0194 mM for 1-(4-chloro-benzyl)-2-methyl-2-phenyl-2,3-dihydro-1H-quinazolin-4-one (pH and temperature not specified in the publication); 0.0217 mM for 1,2-diethyl-2-methyl-2,3-dihydro-1H-quinazolin-4-one (pH and temperature not specified in the publication); 0.0218 mM for 1-(2-chloro-benzyl)-2-methyl-2-phenyl-2,3-dihydro-1H-quinazolin-4-one (pH and temperature not specified in the publication); 0.0229 mM for 1-(2-chloro-benzyl)-2-isobutyl-2-methyl-2,3-dihydro-1H-quinazolin-4-one (pH and temperature not specified in the publication); 0.0232 mM for 2-(4-chloro-phenyl)-1-ethyl-2-methyl-2,3-dihydro-1H-quinazolin-4-one (pH and temperature not specified in the publication); 0.0323 mM for 1-ethyl-2-methyl-2-propyl -2,3-dihydro-1H-quinazolin-4-one (pH and temperature not specified in the publication); 0.0338 mM for 1-ethyl-2,2-dimethyl-2,3-dihydro-1H-quinazolin-4-one (pH and temperature not specified in the publication); 0.0391 mM for 1,2,2-triethyl-2,3-dihydro-1H-quinazolin-4-one (pH and temperature not specified in the publication); 0.0432 mM for 1-ethyl-2-isobutyl-2-methyl-2,3-dihydro-1H-quinazolin-4-one (pH and temperature not specified in the publication)
IC50: 0.6 mM for 1-(4-chloro-benzyl)-2,2-diisobutyl-2,3-dihydro-1H-quinazolin-4-one (pH and temperature not specified in the publication)
Source tissue: commercial preparation
Names used: AChE

Liu, Z.; Fang, L.; Zhang, H.; Gou, S.; Chen, L. Design, synthesis and biological evaluation of multifunctional tacrine-curcumin hybrids as new cholinesterase inhibitors with metal ions-chelating and neuroprotective property (2017), Bioorg. Med. Chem., 25, 2387-2398 .
Organisms: Electrophorus electricus
Protein: ache (O42275)
Substrates and products: acetylthiocholine + H2O -> thiocholine + acetate
Inhibitors (-): (2E)-2-(4-hydroxy-3-methoxybenzylidene)-3-oxo-N-[3-(1,2,3,4-tetrahydroacridin-9-ylamino)propyl]butanamide; (2E)-2-(4-hydroxy-3-methoxybenzylidene)-3-oxo-N-[4-(1,2,3,4-tetrahydroacridin-9-ylamino)butyl]butanamide; (2E)-2-(4-hydroxy-3-methoxybenzylidene)-3-oxo-N-[6-(1,2,3,4-tetrahydroacridin-9-ylamino)hexyl]butanamide; (2E)-2-(4-hydroxybenzylidene)-3-oxo-N-[3-(1,2,3,4-tetrahydroacridin-9-ylamino)propyl]butanamide; (2E)-2-(4-hydroxybenzylidene)-3-oxo-N-[4-(1,2,3,4-tetrahydroacridin-9-ylamino)butyl]butanamide; (2E)-2-(4-hydroxybenzylidene)-3-oxo-N-[6-(1,2,3,4-tetrahydroacridin-9-ylamino)hexyl]butanamide; 2-(4-hydroxy-3-methoxybenzyl)-3-oxo-N-[3-(1,2,3,4-tetrahydroacridin-9-ylamino)propyl]butanamide; 2-(4-hydroxy-3-methoxybenzyl)-3-oxo-N-[4-(1,2,3,4-tetrahydroacridin-9-ylamino)butyl]butanamide; 2-(4-hydroxy-3-methoxybenzyl)-3-oxo-N-[6-(1,2,3,4-tetrahydroacridin-9-ylamino)hexyl]butanamide (neuroprotective effect of K3-2 against H2O2-induced toxicity); 2-(4-hydroxybenzyl)-3-oxo-N-[3-(1,2,3,4-tetrahydroacridin-9-ylamino)propyl]butanamide; 2-(4-hydroxybenzyl)-3-oxo-N-[4-(1,2,3,4-tetrahydroacridin-9-ylamino)butyl]butanamide; 2-(4-hydroxybenzyl)-3-oxo-N-[6-(1,2,3,4-tetrahydroacridin-9-ylamino)hexyl]butanamide; 3-oxo-N-[(1,2,3,4-tetrahydroacridin-9-ylamino)methyl]butanamide; 3-oxo-N-[2-(1,2,3,4-tetrahydroacridin-9-ylamino)ethyl]butanamide; 3-oxo-N-[3-(1,2,3,4-tetrahydroacridin-9-ylamino)propyl]butanamide; 3-oxo-N-[5-(1,2,3,4-tetrahydroacridin-9-ylamino)pentyl]butanamide; design, synthesis, and biological evaluation of multifunctional tacrine-curcumin hybrids as cholinesterase inhibitors with metal ions-chelating and neuroprotective properties, overview. The hybrid compounds show good cholinesterase inhibitory activity, some of the compounds exhibited different selectivity on acetylcholinesterase or butyrylcholinesterase due to the structural difference. Structure-activity relationships, molecular modelling, overview; tacrine
IC50: 0.00008 mM for 2-(4-hydroxy-3-methoxybenzyl)-3-oxo-N-[6-(1,2,3,4-tetrahydroacridin-9-ylamino)hexyl]butanamide (pH 8.0, 37°C); 0.00009 mM for 3-oxo-N-[3-(1,2,3,4-tetrahydroacridin-9-ylamino)propyl]butanamide (pH 8.0, 37°C); 0.0001 mM for tacrine (pH 8.0, 37°C); 0.00013 mM for 2-(4-hydroxybenzyl)-3-oxo-N-[6-(1,2,3,4-tetrahydroacridin-9-ylamino)hexyl]butanamide (pH 8.0, 37°C); 0.00024 mM for 3-oxo-N-[2-(1,2,3,4-tetrahydroacridin-9-ylamino)ethyl]butanamide (pH 8.0, 37°C); 0.00029 mM for (2E)-2-(4-hydroxy-3-methoxybenzylidene)-3-oxo-N-[6-(1,2,3,4-tetrahydroacridin-9-ylamino)hexyl]butanamide (pH 8.0, 37°C); 0.00046 mM for 3-oxo-N-[(1,2,3,4-tetrahydroacridin-9-ylamino)methyl]butanamide (pH 8.0, 37°C); 0.00057 mM for 3-oxo-N-[5-(1,2,3,4-tetrahydroacridin-9-ylamino)pentyl]butanamide (pH 8.0, 37°C); 0.00126 mM for (2E)-2-(4-hydroxy-3-methoxybenzylidene)-3-oxo-N-[3-(1,2,3,4-tetrahydroacridin-9-ylamino)propyl]butanamide (pH 8.0, 37°C); 0.00199 mM for 2-(4-hydroxybenzyl)-3-oxo-N-[4-(1,2,3,4-tetrahydroacridin-9-ylamino)butyl]butanamide (pH 8.0, 37°C); 0.0021 mM for (2E)-2-(4-hydroxy-3-methoxybenzylidene)-3-oxo-N-[4-(1,2,3,4-tetrahydroacridin-9-ylamino)butyl]butanamide (pH 8.0, 37°C); 0.00295 mM for (2E)-2-(4-hydroxybenzylidene)-3-oxo-N-[6-(1,2,3,4-tetrahydroacridin-9-ylamino)hexyl]butanamide (pH 8.0, 37°C); 0.00368 mM for 2-(4-hydroxy-3-methoxybenzyl)-3-oxo-N-[4-(1,2,3,4-tetrahydroacridin-9-ylamino)butyl]butanamide (pH 8.0, 37°C); 0.0038 mM for (2E)-2-(4-hydroxybenzylidene)-3-oxo-N-[4-(1,2,3,4-tetrahydroacridin-9-ylamino)butyl]butanamide (pH 8.0, 37°C); 0.00571 mM for 2-(4-hydroxy-3-methoxybenzyl)-3-oxo-N-[3-(1,2,3,4-tetrahydroacridin-9-ylamino)propyl]butanamide (pH 8.0, 37°C); 0.00876 mM for 2-(4-hydroxybenzyl)-3-oxo-N-[3-(1,2,3,4-tetrahydroacridin-9-ylamino)propyl]butanamide (pH 8.0, 37°C); 0.00964 mM for (2E)-2-(4-hydroxybenzylidene)-3-oxo-N-[3-(1,2,3,4-tetrahydroacridin-9-ylamino)propyl]butanamide (pH 8.0, 37°C)
Source tissue: commercial preparation
pH optimum: 8 (assay at)
Temperature optimum: 37 °C (assay at)
Names used: AChE

Mohammed, A.; Sneathen, J.; Frojen, S.G.; Kuo, L.; Dupureur, C.M. Stereospecific cholinesterase inhibition by O,S-diethylphenylphosphonothioate (2017), Bioorg. Med. Chem., 25, 3053-3058 .
Organisms: Electrophorus electricus, Homo sapiens
Protein: ache (O42275) [Electrophorus electricus]; ACHE (P22303) [Homo sapiens]
Substrates and products: acetylthiocholine + H2O -> thiocholine + acetate [Homo sapiens, Electrophorus electricus]
Inhibitors (-): cyclophostin [Electrophorus electricus, Homo sapiens]; leptophos [Electrophorus electricus, Homo sapiens]; methamidophos [Electrophorus electricus, Homo sapiens]; O-ethyl-S-[2-(diisopropylamino)-ethyl]-methylphosphonothioate (nerve agent VX) [Electrophorus electricus, Homo sapiens]; paraoxon [Electrophorus electricus, Homo sapiens]; R-DEPP (O,S-diethylphenylphosphonothioate, both S- and R-DEPP are poor inhibitors of eel AChE, stereospecific inhibition kinetics and stereospecificity of the chiral nerve agent derivative. Kinetic analysis of S-DEPP with cholinesterases) [Electrophorus electricus]; R-DEPP (O,S-diethylphenylphosphonothioate, stereospecific inhibition kinetics and stereospecificity of the chiral nerve agent derivative O,S-diethylphenylphosphonothioate. Chemical modification by DEPP, a measurable amount of the enzyme-phosphonate adduct does not undergo aging) [Homo sapiens]; S-DEPP (O,S-diethylphenylphosphonothioate, both S- and R-DEPP are poor inhibitors of eel AChE, stereospecific inhibition kinetics and stereospecificity of the chiral nerve agent derivative) [Electrophorus electricus]; S-DEPP (O,S-diethylphenylphosphonothioate, stereospecific inhibition kinetics and stereospecificity of the chiral nerve agent derivative O,S-diethylphenylphosphonothioate. Chemical modification by DEPP, a measurable amount of the enzyme-phosphonate adduct does not undergo aging. Pralidoxime, a common rescue agent, affects a modest recovery of eqBChE from treatment with S-DEPP. S-DEPP inhibition is practically irreversible. Kinetic analysis of S-DEPP with cholinesterases) [Homo sapiens]; sarin [Electrophorus electricus, Homo sapiens]; soman [Electrophorus electricus, Homo sapiens]; Tabun [Electrophorus electricus, Homo sapiens]; thiomethylcyclosarin [Electrophorus electricus, Homo sapiens]; thiomethylsarin [Electrophorus electricus, Homo sapiens]; thiomethylsoman [Electrophorus electricus, Homo sapiens]
Ki: 0.008 mM for S-DEPP (pH 8.0, 25°C) [Homo sapiens]; 0.15 mM for R-DEPP (pH 8.0, 25°C) [Homo sapiens]
IC50: 0.145 mM for S-DEPP (pH 8.0, 25°C) [Electrophorus electricus]; 0.165 mM for R-DEPP (pH 8.0, 25°C) [Electrophorus electricus]
Source tissue: commercial preparation [Homo sapiens, Electrophorus electricus]
pH optimum: 8 (assay at) [Homo sapiens, Electrophorus electricus]
Temperature optimum: 25 °C (assay at) [Homo sapiens, Electrophorus electricus]
Names used: AChE [Electrophorus electricus]; eeAChE [Electrophorus electricus]; hAChE [Homo sapiens]

Klichkhanov, N.; Dzhafarova, A. The kinetics of thermal denaturation of acetylcholinesterase of the rat red blood cell membrane during moderate hypothermia (2018), Biophysics, 63, 526-536 .
Organisms: Rattus norvegicus, Rattus norvegicus Wistar
Protein: Ache (P37136) [Rattus norvegicus, Rattus norvegicus Wistar]
Natural substrates and products: acetylcholine + H2O -> choline + acetate [Rattus norvegicus, Rattus norvegicus Wistar]
Substrates and products: acetylthiocholine + H2O -> thiocholine + acetate (activity of AChE is determined by Ellman's method using acetylthiocholine iodide as a substrate) [Rattus norvegicus, Rattus norvegicus Wistar]
Function: molecular mechanisms of the changes in the thermal stability of erythrocyte AChE, overview. H2O2 can play a regulatory role in the functioning of AChE [Rattus norvegicus]
Localisation: membrane (integral membrane enzyme) [Rattus norvegicus]
Source tissue: erythrocyte [Rattus norvegicus]
pH optimum: 8 (assay at) [Rattus norvegicus]
Temperature optimum: 37 °C (assay at) [Rattus norvegicus]
Thermal stability: kinetics of thermal denaturation of acetylcholinesterase of the rat red blood cell membrane during moderate hypothermia, thermostability of acetylcholinesterase of rat erythrocyte membranes in the norm and moderate hypothermia, detailed overview. Kinetics of the thermal denaturation of acetylcholinesterase are nonlinear and correspond to a model that involves two-step denaturation, fast and slow, of the enzyme's native form. The rate constants of the fast phase, k1, are much higher than those of the slow phase, k2, while the energy of the fast phase activation is lower by only 19.4% compared to that of the slow one. Short-term moderate hypothermia increases k1 and decreases the index of relative activity of the intermediate form of acetylcholinesterase (parameter beta), leading to significant lowering of the activation energies of both stages, parameter beta becomes more temperature-dependent. The prolongation of hypothermia up to 3 h mainly contributes to a decrease in k1 and k2 relative to short-term hypothermia and the activation energy of denaturation increases. The structure of acetylcholinesterase is labilized at the initial stages of the development of the hypothermic state and stabilized during prolonged hypothermia. Molecular mechanisms of the changes in the thermal stability of erythrocyte AChE [Rattus norvegicus]
Names used: AChE [Rattus norvegicus]

BRENDA reference 750108
Organisms: Homo sapiens
Protein: ACHE (P22303)
Natural substrates and products: acetylcholine + H2O -> choline + acetate
Substrates and products: acetylthiocholine + H2O -> thiocholine + acetate (substrate is acetylthiocholine iodide, activity detection using 5,5'-dithio-bis(2-nitrobenzoic acid) colorimetric assay and measurement of the absorbance at 412 nm)
Inhibitors (-): neostigmine methyl sulfate
Source tissue: erythrocyte
Variants: acetylcholinesterase is physically adsorbed on to a mesoporous silicon surface, immobilization method, overview. The porous silicon-immobilized enzyme retains 50% of its activity, shows thermal stability up to 90°C, reusability for up to three cycles, pH stability over a broad range of pH 4.0-9.0, and a shelf-life of 44 days, with an optimal hydrolytic response towards acetylthiocholine iodide at variable drug concentrations
pH optimum: 8 (assay at)
Temperature optimum: 37 °C (assay at)
Application: analysis (the enzyme immobilized on porous silicon can be exploited as a reusable biocatalyst and for screening of acetylcholinesterase inhibitors from crude plant extracts and synthesized organic compounds); synthesis (the enzyme immobilized on porous silicon offers a possibilities as a viable biocatalyst in bioprocessing for the chemical and pharmaceutical industries, and bioremediation to enhance productivity and robustness)
Names used: acetylcholine hydrolase; AChE

Rodriguez-Fuentes, G.; Marin-Lopez, V.; Hernandez-Marquez, E. Cholinesterases in Gambusia yucatana biochemical characterization and its relationship with sex and total length (2016), Bull. Environ. Contam. Toxicol., 97, 776-780 .
Organisms: Gambusia yucatana
Protein: from Yucatan Peninsula, Mexico
Natural substrates and products: acetylcholine + H2O -> choline + acetate
Substrates and products: acetylthiocholine + H2O -> thiocholine + acetate
Inhibitors (-): 1,5-bis-(4-allyldimethyl-ammoniumphenyl)-pentan-3-one dibromide (BW284c51, a specific inhibitor of AChE); eserine
IC50: 0.00005 mM for 1,5-bis-(4-allyldimethyl-ammoniumphenyl)-pentan-3-one dibromide (head enzyme, pH 7.4, temperature not specified in the publication); 0.00006 mM for 1,5-bis-(4-allyldimethyl-ammoniumphenyl)-pentan-3-one dibromide (muscle enzyme, pH 7.4, temperature not specified in the publication); 0.00022 mM for eserine (head enzyme, pH 7.4, temperature not specified in the publication); 0.00033 mM for eserine (muscle enzyme, pH 7.4, temperature not specified in the publication)
KM: Michaelis-Menten kinetics; 2.38 mM for acetylthiocholine (enzyme from head, pH 7.4, temperature not specified in the publication); 5.47 mM for acetylthiocholine (enzyme from muscle, pH 7.4, temperature not specified in the publication)
Specific activity: 0.12024 µmol/min/mg (pH 7.4, temperature not specified in the publication)
Function: physiological function (acetylcholinesterase (AChE) is a very important enzyme in the nervous system because it hydrolyzes acetylcholine in synaptic functions. Relationship between cholinesterase activity and total length or sex in wild Gambusia yucatana from different water bodies in the Yucatan Peninsula, Mexiko)
Source tissue: head; muscle
pH optimum: 7.4 (assay at)
Names used: AChE

Kim, K.; Yao, J.; Jin, Z.; Zheng, F.; Zhan, C.G. Kinetic characterization of cholinesterases and a therapeutically valuable cocaine hydrolase for their catalytic activities against heroin and its metabolite 6-monoacetylmorphine (2018), Chem. Biol. Interact., 293, 107-114 .
Organisms: Homo sapiens
Protein: ACHE (P22303)
Natural substrates and products: acetylcholine + H2O -> choline + acetate
Substrates and products: 6-monoacetylmorphine + H2O -> morphine + acetate; heroin + H2O -> 6-monoacetylmorphine + acetate; substrate specificities of AChE compared to butyrylcholinesterase (EC 3.1.1.8) and cocaine esterase (EC 3.1.1.84)
KM: 0.259 mM for 6-monoacetylmorphine (recombinant enzyme, pH 7.4, 37°C); 2.17 mM for heroin (recombinant enzyme, pH 7.4, 37°C)
kcat: 35 s-1 for heroin (recombinant enzyme, pH 7.4, 37°C); 118 s-1 for 6-monoacetylmorphine (recombinant enzyme, pH 7.4, 37°C)
kcat/KM: 16.13 mM-1 s-1 for heroin (recombinant enzyme, pH 7.4, 37°C); 455.47 mM-1 s-1 for 6-monoacetylmorphine (recombinant enzyme, pH 7.4, 37°C)
Function: enzyme structure homology modelling, molecular dynamics simulations on the structures of enzyme-substrate complexes using the crystal structures of AChE (PDB ID 1B41), and BChE (PDB IDs 2XQF and 1P0P), molecular docking, overview. The positively charged amino-group of the substrates (heroin and 6-MAM) is placed in the choline-binding site near Trp82 in BChE and CocH1 or Trp86 in AChE. The binding models of heroin and 6-MAM in the corresponding enzyme-substrate complexes are optimized by performing the energy minimization
pH optimum: 7.4 (assay at)
Temperature optimum: 37 °C (assay at)
Cloning: C-terminally truncated human enzyme (AChE) is genetically fused to the N-terminal of the Fc portion of wild-type human IgG (Fc(WT)) by overlapping extension PCR, cloned and ligated to the pCMV-MCS expression vector and expressed in CHO-S cells
Purification: recombinant C-terminally truncated enzyme AChE from CHO-S cells by affinity chromatography
Names used: AChE

Bester, S.M.; Guelta, M.A.; Cheung, J.; Winemiller, M.D.; Bae, S.Y.; Myslinski, J.; Pegan, S.D.; Height, J.J. Structural insights of stereospecific inhibition of human acetylcholinesterase by VX and subsequent reactivation by HI-6 (2018), Chem. Res. Toxicol., 31, 1405-1417 .
Organisms: Homo sapiens
Protein: ACHE (P22303)
Natural substrates and products: acetylcholine + H2O -> choline + acetate
Activators (+): HI-6 (chemical mechanism by which HI-6 reactivates enzyme hAChE after inhibition with nerve agent VX, binding mode ate the active site and structure, overview. The amine of the acetamide group of HI-6 in the HI-64 conformation positions itself to optimize hydrogen-bonding interactions with Asp74 and Tyr72. This positioning of the acetamide group and connected pyridinium ring is intriguing as the oxime-containing pyridinium ring's position is similar to that observed in the HI-62 conformation found in the hAChE-HI-6 structure)
Inhibitors (-): ethyl((2-[bis(propan-2-yl)amino]ethyl)sulfanyl)-(methyl)phosphinate (VX, stereospecific inhibition of the enzyme by VX and subsequent reactivation by HI-6, structural analysis, overview); organophosphates covalently modify acetylcholinesterase catalytic serine leading to inhibition and in most cases can result in additional processes that age the enzyme; O-pinacolyl methylphosphonofluoridate (i.e. soman)
Ki: inhibition kinetics
Crystal structure: purified recombinant His8-tagged enzyme in apoform or ligand-bound structures, sitting drop vapor diffusion, mixing of 16 mg/ml protein in 10 mM HEPES, pH 7.0, and 10 mM NaCl with crystallization solution containing 15-21% PEG 3350 and 0.17-0.21 M potassium nitrate, 22°C, 5-8 days, crystals of ligand (e.g. inhibitors or HI-6) in complex with hAChE are obtained by soaking apo crystals at 22°C in crystallization buffer accompanied by 20-25% ethylene glycol and specific concentrations of each ligand for individually designated periods of time, X-ray diffraction structure determination and analysis at 2.26-2.44 A resolution
Cloning: gene ACHE, recombinant expression of His8-tagged enzyme comprising amino acid sequence 1-574 (preprocessed protein numbering which includes the native secretion signal) in HEK-293-H cells
Purification: recombinant His8-tagged enzyme from HEK-293-H cells by affinity chromatography and dialysis
Names used: AChE; hAChE